Pyruvate decarboxylase activity of IpdC is a limitation for isobutanol production by Klebsiella pneumoniae
The pyruvate decarboxylase activity of IpdC is a limitation for isobutanol production by Klebsiella pneumoniae. Lin Shu, et al. Biotechnol Biofuels Bioprod. 2022;15:41. PMC9063327, F1

Metabolic pathway of isobutanol synthesis and branch pathway in K. pneumoniae. Kp-IpdC is catalysing the 2-ketoisovalerate decarboxylation and further conversion to isobutanol (blue route). It was suspected that the pyruvate decarboxylase activity of Kp-IpdC reduced the available pyruvate for isobutanol synthesis (red route)
